compound 10c [PMID: 35638577]
Type: synthetic organic

Targets:
1. CoV 3C-like (main) protease (inhibitor, inhibition; pIC50 6.6; sars-cov-2)
2. CoV 3C-like (main) protease (inhibitor, inhibition; pIC50 6.5; mers-cov)